Ketone Bodies
organism not stated, Comparative Toxicogenomics Database, MeSH D007657

Interactions in context:
- FGF21 protein results in increased chemical synthesis of Ketone Bodies (PMID 22338096)
- INS protein results in decreased abundance of Ketone Bodies (PMID 2656157)
